KIF9
Organism: Homo sapiens
Identifier: Q9HAQ2
Protein name: Kinesin-like protein KIF9

Regulation collected from pathway and interaction resources:
- MYC (Myc proto-oncogene protein) activates KIF9 [SPIKE; PMID 17093053]
- AR (Androgen receptor) regulates transcription of KIF9 [HTRIdb; PMID 20610535]

Intercellular roles and location: intracellular